GMP biosynthesis in Pseudomonas savastanoi pv. phaseolicola (strain 1448A / Race 6) (Pseudomonas syringae pv. phaseolicola (strain 1448A / Race 6))

Class: Purine metabolism

Sub-pathway: GMP from XMP (L-Gln route)
Step 1 of 1: GMP synthase [glutamine-hydrolyzing], gene guaA (PSPPH_1334), UniProt Q48LY0, EC 6.3.5.2
  XMP + L-glutamine + ATP + H2O = GMP + L-glutamate + AMP + diphosphate + 2 H(+) [RHEA:11680]
  Evidence for the pathway: by sequence model
